# T-B-Severe combined immunodeficiency
KEGG disease H00092
Category: Primary immunodeficiency

Severe combined immunodeficiency (SCID) comprises a heterogeneous group of monogenic disorders that result in early-onset severe infections by a range of pathogens (such as bacteria, viruses and fungi). Typically, patients with SCID have a severe defect in T-cell differentiation, along with direct or indirect impairment of B-cell development and function. Adenosine deaminase (ADA) deficiency accounts for about half of the autosomal recessive forms of SCIDs. It is one of the most severe immunodeficiencies and is associated with severe depletion of B cells, T cells, and NK cells. V(D)J- recombination deficiency caused by defects in recombinase-activating gene 1 (RAG1), RAG2 and Artemis (DCLRE1C) leads to a T-B-SCID phenotype that is characterized by an arrest of B- and T-cell maturation at the stage of pro-B and pre-T cells, respectively, whereas natural killer (NK)-cell maturation is not affected. V(D)J recombination generates the diversity of B- and T-cell primary immune repertoires.

Genes
ADA (adenosine deaminase)
RAG1 (recombination activating 1)
RAG2 (recombination activating 2)
DCLRE1C (DNA cross-link repair 1C)
AK2 (adenylate kinase 2)
PNP (purine nucleoside phosphorylase)
(IMD26) PRKDC (protein kinase, DNA-activated, catalytic subunit)
(IMD58) CARMIL2 (capping protein regulator and myosin 1 linker 2)
(IMD121) PSMB10 (proteasome 20S subunit beta 10)

Pathways
Non-homologous end-joining (hsa03450)

Networks
Double-strand break repair (nt06506)

Parent group
Disorders of adaptive immunity
Primary immunodeficiency disease

Subgroups
Adenosine deaminase deficiency
Reticular dysgenesis
Omenn syndrome

Classification
Human diseases in ICD-11 classification > 04 Diseases of the immune system > Primary immunodeficiencies > 4A01  Primary immunodeficiencies due to disorders of adaptive immunity
Pathway-based classification of diseases > Replication, repair and transcription > nt06506  Double-strand break repair

Cross-references
ICD-11: 4A01.10
MeSH: C531816 C563311 C537589
OMIM: 102700 601457 602450 613179 615966 618131 620807

References
de Villartay JP et al. The mechanisms of immune diversification and their disorders. Nat Rev Immunol 3:962-72 (2003) doi:10.1038/nri1247
Ten RM. Primary immunodeficiencies. Mayo Clin Proc 73:865-72 (1998) PMID:9737224
Picard C et al. Primary Immunodeficiency Diseases: an Update on the Classification from the International Union of Immunological Societies Expert Committee for Primary Immunodeficiency 2015. J Clin Immunol 35:696-726 (2015) doi:10.1007/s10875-015-0201-1
Geha RS et al. Primary immunodeficiency diseases: an update from the International Union of Immunological Societies Primary Immunodeficiency Diseases Classification Committee. J Allergy Clin Immunol 120:776-94 (2007) PMID:17952897 [RAG1, RAG2, DCLRE1C, ADA]
Pannicke U et al. Reticular dysgenesis (aleukocytosis) is caused by mutations in the gene encoding mitochondrial adenylate kinase 2. Nat Genet 41:101-5 (2009) PMID:19043417 [AK2]
Pannicke U et al. Two novel missense and frameshift mutations in exons 5 and 6 of the purine nucleoside phosphorylase (PNP) gene in a severe combined immunodeficiency (SCID)  patient. Hum Genet 98:706-9 (1996) PMID:8931706 [PNP]
van der Burg M et al. A DNA-PKcs mutation in a radiosensitive T-B- SCID patient inhibits Artemis activation and nonhomologous end-joining. J Clin Invest 119:91-8 (2009) PMID:19075392 [IMD26]
Wang Y et al. Dual T cell- and B cell-intrinsic deficiency in humans with biallelic RLTPR mutations. J Exp Med 213:2413-2435 (2016) PMID:27647349 [IMD58]
van der Made CI et al. Expanding the PRAAS spectrum: De novo mutations of immunoproteasome subunit beta-type 10 in six infants with SCID-Omenn syndrome. Am J Hum Genet 111:791-804 (2024) PMID:38503300 [IMD121]
